Emerging role of STING signalling in CNS injury: inflammation, autophagy, necroptosis, ferroptosis and pyroptosis
Emerging role of STING signalling in CNS injury: inflammation, autophagy, necroptosis, ferroptosis and pyroptosis. Xinli Hu, et al. J Neuroinflammation. 2022;19:242. PMC9531511, F4

Interactions between the cGAS–STING pathway and ferroptosis. Loss of GPX4 function, either directly or indirectly, is currently thought to be the key event leading to the onset of ferroptosis. In addition, GPX4 is needed for activation of the cGAS–STING pathway. GPX4 deficiency enhances lipid peroxidation, which promotes STING carbonylation and inhibits its translocation from the ER to the Golgi complex

Possible Homo sapiens genes, matched automatically to the figure's text: POLI, CGAS, IRF3, TBK1, GPX4
Possible Mus musculus genes, matched automatically to the figure's text: Poli, Cgas, Irf3, Tbk1, Gpx4
